Melezitose (cpd05161) in ModelSEED biochemistry

formula C18H32O16, charge 0, mass 504.0; SMILES OC[C@H]1O[C@@](CO)(O[C@H]2O[C@H](CO)[C@@H](O)[C@H](O)[C@H]2O)[C@@H](O[C@H]2O[C@H](CO)[C@@H](O)[C@H](O)[C@H]2O)[C@@H]1O; InChIKey QWIZNVHXZXRPDR-WSCXOGSTSA-N

Synonyms: D-melezitose; O-alpha-D-glucopyranosyl-(1,3)-beta-D-fructofuranosyl-alpha-D-glucopyranoside; melizitose

KEGG C08243, G00456; MetaCyc CPD-13409

Formed in:
- H+ [outside] + Melezitose [outside] <=> H+ [inside] + Melezitose [inside] (rxn12619)
- H2O [inside] + ATP [inside] + Melezitose [outside] => ADP [inside] + Phosphate [inside] + H+ [inside] + Melezitose [inside] (rxn18524, EC 3.6.3.18)